MNXR172827: NAD(P)H dehydrogenase (quinone)

Reaction: NADH (MNXM10) + Methyl red (MNXM1108015) = Reduced methyl red (MNXM1100180) + NAD(+) (MNXM8)
Not balanced or not checked.
Compounds:
- NADH (MNXM10; chebi:57945), C21H27N7O14P2, charge -2, SMILES NC(=O)C1=CN([C@@H]2O[C@H](COP(=O)([O-])OP(=O)([O-])OC[C@H]3O[C@@H](N4C=NC5=C4N=CN=C5N)[C@H](O)[C@@H]3O)[C@@H](O)[C@H]2O)C=CC1
- Methyl red (MNXM1108015; sabiorkM:23427), C15H15N3O2, charge 0, SMILES CN(C)C1=CC=C(N=NC2=CC=CC=C2C(=O)O)C=C1
- Reduced methyl red (MNXM1100180; sabiorkM:31062)
- NAD(+) (MNXM8; chebi:57540), C21H26N7O14P2, charge -1, SMILES NC(=O)C1=CC=C[N+]([C@@H]2O[C@H](COP(=O)([O-])OP(=O)([O-])OC[C@H]3O[C@@H](N4C=NC5=C4N=CN=C5N)[C@H](O)[C@@H]3O)[C@@H](O)[C@H]2O)=C1
EC numbers: 1.6.5.2 (NAD(P)H dehydrogenase (quinone))

The same reaction in each source database:
- SABIO-RK 15042: NADH + Methyl red = NAD+ + Reduced methyl red
